T-box(Thr) regulon
Clostridium perfringens ATCC 13124, RegPrecise 3

Biological process: Amino acid metabolism
Effector: Thr-tRNA
Regulator family: RF00230
Regulog: T-box(Thr) - Clostridiaceae
Regulator type: RNA regulatory element
Size: 1 genes in 1 operons
Method: comparative genomics reconstruction; positions are relative to the first gene's start codon

Regulated operons:
- thrS. Element: TTAACACAATGAAGA... at -300 (score 99). Genes: thrS (CPF_2631): Threonyl-tRNA synthetase (EC 6.1.1.3).
